BDF2 (SGD:S000002228)
Organism: Saccharomyces cerevisiae S288C
Type: Gene Ontology causal activity model

Annotated activities:
- BDF2 has TFIID-class transcription factor complex binding; input TAF7 [physical interaction: PMID 10783167]
- BDF2 has core promoter sequence-specific DNA binding [direct assay: PMID 17526728]
- BDF2 has histone H3K56ac reader activity [direct assay: PMID 20126658]
- BDF2 has histone binding [direct assay: PMID 12620224]
- BDF2 acts in negative regulation of heterochromatin formation [genetic interaction: PMID 16239142]
Other statements:
- BDF2 (located in cell periphery) [high throughput direct assay: PMID 26928762]